KRT1
Organism: Homo sapiens
Protein name: Keratin, type II cytoskeletal 1

Ligands in cell-cell communication lists:
1. APOA1 (Apolipoprotein A-I): listed by NicheNet v1; predicted
2. CDH1 (Cadherin-1): listed by NicheNet v1; predicted
3. F2 (Prothrombin): listed by Qiao 2014
4. GDF10 (Growth/differentiation factor 10): listed by Qiao 2014
5. HDGF (Hepatoma-derived growth factor): listed by NicheNet v1; predicted
6. PF4V1 (Platelet factor 4 variant): listed by Qiao 2014
7. PPBP (Platelet basic protein): listed by Qiao 2014
8. TTR (Transthyretin): listed by Qiao 2014